Ortholog: tetratricopeptide repeat protein 28
KEGG ortholog K24936
Symbol: TTC28

## Functional classification
KEGG Orthology (KO) > Brite Hierarchies > Protein families: signaling and cellular processes > Cilium and associated proteins
Cilium and associated proteins > Motile cilia and associated proteins > Other motile cilia associated proteins

## Genes in model organisms
Homo sapiens (human): TTC28
Mus musculus (house mouse): Ttc28
Drosophila melanogaster (fruit fly): CG43163
Rattus norvegicus (rat): Ttc28
Danio rerio (zebrafish): ttc28

## References
Izumiyama T et al. A novel big protein TPRBK possessing 25 units of TPR motif is essential for the progress of mitosis and cytokinesis. Gene 511:202-17 (2012) PMID:23036704
